A KEGG ortholog group

[Diseases]
Neurodevelopmental disorder with movement abnormalities or hypotonia (H02397)
DEEAH syndrome (H02927)

[Functional classification]
KEGG Orthology (KO) > Brite Hierarchies > Protein families: genetic information processing > Membrane trafficking
Membrane trafficking > Exocytosis > Small GTPases and associated proteins > Rab associated proteins

Name of this ortholog: MAP kinase-activating death domain protein
KEGG ortholog K26162
Symbol: MADD

[Genes in model organisms]
Homo sapiens (human): MADD
Mus musculus (house mouse): Madd
Drosophila melanogaster (fruit fly): Rab3-GEF
Caenorhabditis elegans (nematode): aex-3
Rattus norvegicus (rat): Madd
Danio rerio (zebrafish): madd

[Cross-references]
GO: 0005085 0005123 0030295

[References]
Chow VT et al. The human DENN gene: genomic organization, alternative splicing, and localization to chromosome 11p11.21-p11.22. Genome 41:543-52 (1998) PMID:9796103
